Tifab (MGI:MGI:2385852)
GO-CAM causal activity model. Organism: Mus musculus.

Annotated activities:
- Tifab has deubiquitinase activator activity; input Usp15 [mutant phenotype: PMID 32101751]
- Tifab acts causally upstream of or within lipopolysaccharide-mediated signaling pathway [genetic interaction, mutant phenotype: PMID 26458771]
- Tifab acts causally upstream of or within myeloid cell differentiation [genetic interaction, mutant phenotype: PMID 26458771]
- Tifab acts causally upstream of or within hematopoietic progenitor cell differentiation [mutant phenotype: PMID 26458771]
- Tifab acts causally upstream of or within regulation of gene expression (input Traf6) [genetic interaction: PMID 26458771]
- Tifab acts causally upstream of, negative effect (-) toll-like receptor signaling pathway (input Traf6) [mutant phenotype: PMID 26458771]
- Tifab acts causally upstream of or within regulation of intrinsic apoptotic signaling pathway in response to osmotic stress by p53 class mediator (occurs in cellular_component; occurs in hematopoietic stem cell) [mutant phenotype: PMID 32101751]
- Tifab has ubiquitin-specific protease binding [sequence orthology: PMID 32101751]
Other statements:
- Tifab (located in cytoplasm) [sequence orthology: PMID 26458771]
- Tifab (located in cytoplasm) [sequence orthology: PMID 32101751]